amikacin + UTP = 4'-uridylylamikacin + diphosphate
Rhea reaction RHEA:83739

Participants:
- amikacin [amikacin(4+)]: CHEBI:84739; formula C22H47N5O13, charge 4; SMILES [NH3+]CC[C@H](O)C(=O)N[C@@H]1C[C@H]([NH3+])[C@@H](O[C@H]2O[C@H](C[NH3+])[C@@H](O)[C@H](O)[C@H]2O)[C@H](O)[C@H]1O[C@H]1O[C@H](CO)[C@@H](O)[C@H]([NH3+])[C@H]1O
- UTP [UTP(4−)]: CHEBI:46398; formula C9H11N2O15P3, charge -4; SMILES O=c1ccn([C@@H]2O[C@H](COP(=O)([O-])OP(=O)([O-])OP(=O)([O-])[O-])[C@@H](O)[C@H]2O)c(=O)[nH]1
- 4'-uridylylamikacin [4'-uridylylamikacin(3+)]: CHEBI:233261; formula C31H57N7O21P, charge 3; SMILES [NH3+]CC[C@H](O)C(=O)N[C@@H]1C[C@H]([NH3+])[C@@H](O[C@H]2O[C@H](C[NH3+])[C@@H](OP(=O)([O-])OC[C@H]3O[C@@H](n4ccc(=O)[nH]c4=O)[C@H](O)[C@@H]3O)[C@H](O)[C@H]2O)[C@H](O)[C@H]1O[C@H]1O[C@H](CO)[C@@H](O)[C@H]([NH3+])[C@H]1O
- diphosphate [diphosphate(3−)]: CHEBI:33019; formula HO7P2, charge -3; SMILES O=P([O-])([O-])OP(=O)([O-])O
Reaction SMILES (left to right): [NH3+]CC[C@H](O)C(=O)N[C@@H]1C[C@H]([NH3+])[C@@H](O[C@H]2O[C@H](C[NH3+])[C@@H](O)[C@H](O)[C@H]2O)[C@H](O)[C@H]1O[C@H]1O[C@H](CO)[C@@H](O)[C@H]([NH3+])[C@H]1O.O=C1C=CN([C@@H]2O[C@H](COP(=O)([O-])OP(=O)([O-])OP(=O)([O-])[O-])[C@@H](O)[C@H]2O)C(=O)N1>>[NH3+]CC[C@H](O)C(=O)N[C@@H]1C[C@H]([NH3+])[C@@H](O[C@H]2O[C@H](C[NH3+])[C@@H](OP(=O)([O-])OC[C@H]3O[C@@H](N4C=CC(=O)NC4=O)[C@H](O)[C@@H]3O)[C@H](O)[C@H]2O)[C@H](O)[C@H]1O[C@H]1O[C@H](CO)[C@@H](O)[C@H]([NH3+])[C@H]1O.O=P([O-])([O-])OP(=O)([O-])O
Status: approved, chemically balanced.

Enzymes curated in Swiss-Prot (2 proteins, 2 organisms):
- Staphylococcus aureus: knt, Aminoglycoside nucleotidyltransferase (4') (P05057; experimental; PMID:21040710)
- Bacillus sp: knt, Aminoglycoside nucleotidyltransferase (4') (P05058; by similarity)

Literature: PMID:21040710
